Organism: Escherichia coli K-12 MG1655
Source: RegulonDB 14.5
Location: 3762183-3767179, forward strand
Promoter sequences: the transcription start is the capital letter

Genes in order:
1. rhsA (b3593): rhs element protein RhsA
2. yibA (b3594): putative lyase containing HEAT-repeat

Transcription units:
- rhsA, yibA. Weak evidence.
- yibA, from promoter yibAp (sigma32). Unrated evidence.

Operon: rhsA-yibA
